MNXR103111: Diphosphate transport in via ABC system

Reaction: diphosphate (MNXM11) [side 1] + H(+) (MNXM1) [side 1] + ADP (MNXM40333) [side 1] + phosphate (MNXM9) [side 1] = diphosphate (MNXM11) [side 2] + ATP (MNXM3) [side 1] + H2O (WATER) [side 1]
Mass and charge balanced. Transport between compartments.

The same reaction in each source database:
- BiGG PPIabc (Diphosphate transport in via ABC system): ADP C10H12N5O10P2 [cytosol] + H+ [cytosol] + Phosphate [cytosol] + Diphosphate [cytosol] = ATP C10H12N5O13P3 [cytosol] + H2O H2O [cytosol] + Diphosphate [extracellular]
- BiGG PPIuabcpp (Phosphate transport via ABC system uptake periplasm): ADP C10H12N5O10P2 [cytosol] + H+ [cytosol] + Phosphate [cytosol] + Diphosphate [cytosol] = ATP C10H12N5O13P3 [cytosol] + H2O H2O [cytosol] + Diphosphate [periplasm]
- ModelSEED rxn05635 (TRANS-RXNAVI-12493.ce; diphosphate transport in via ABC system): H2O [inside] + ATP [inside] + PPi [outside] = ADP [inside] + Phosphate [inside] + PPi [inside] + H+ [inside]
- ModelSEED rxn30297 (diphosphate transport in via ABC system (periplasm); PPIabcpp; TRANS-RXNAVI-12493.ce; diphosphate transport in via ABC system): H2O [inside] + ATP [inside] + PPi [outside] = ADP [inside] + Phosphate [inside] + PPi [inside] + H+ [inside]
